SBML model, repository sybila/biodivine-boolean-models: IL-1 Signaling (part 4 of 4)

Publication: PMID 21968890

The pro-inflammatory cytokines interleukin 1 (IL-1) and 6 (IL-6) are crucially involved in the regulation of a multitude of physiological processes, in particular coordinating the immune response upon bacterial infection and tissue injury. Both interleukins induce complex signalling cascades and trigger the production of mitogenic, pro-proliferative, anti-apoptotic, chemotactic, and pro-angiogenic factors thereby affecting the delicate balance between regenerationvs. invasive growth, tumourigenesis and metastasis. Moreover, several links to insulin resistance have been found within their associated signalling networks. Focusing on this from a systems biology perspective, we introduce comprehensive large-scale network models of IL-1 and IL-6 signalling which are based on a logical modelling approach and reflect the current biological knowledge. Theoretical network analysis enabled us to uncover general topological features and to make testable predictions on the stimulus-response behaviour of the networks. In this context, non-intuitive network-wide species dependencies as well as structures of regulatory feedback and feed-forward mechanisms could be characterised. By integrating high-throughput phosphoproteomic data from primary human hepatocytes we optimised the model structures to obtain models with high prediction accuracy for hepatocytes. Our model-based data analysis, for instance, suggested model modifications regarding (i) Akt contribution to IL-1-stimulated p38 MAPK activation and (ii) insignificant p38 MAPK activation in response to IL-6. In light of the presented results and in conjunction with the detailed model documentations, both models hold great potential for theoretical studies and practical applications.

- nik: level 1 if S_57 = 1; otherwise 0
   inputs: tak1_tab (activates)
   TAK1 activates NIK [1].
- cjun_gene: level 1 if S_37 = 1; otherwise 0
   inputs: msk1 (activates)
   MSK1 activates cJun_gene [1].
- nc_nfkb_pathway: level 1 if S_25 = 1 and S_33 = 1; otherwise 0
   inputs: ikkaa (activates), nik (activates)
   NIK and IKKaa are required to activate nc_nfkb_pathway [1].
- pip3: level 1 if S_79 = 1 and not (S_46 = 1); otherwise 0
   inputs: pten (inhibits), pi3k (activates)
   PI3K activates PIP3, while PTEN deactivates PIP3 and is dominant over PI3K [1].
- p50: level 1 if S_13 = 1; otherwise 0
   inputs: p105_degr (activates)
   p50 is activated by p105_degr [1].
- traf6: level 1 if S_1 = 1; otherwise 0
   inputs: irak1 (activates)
   Irak1 activates Traf6 [1].
- mek1: level 1 if S_50 = 1; otherwise 0
   inputs: tpl2 (activates)
   TPL2 activates MEK1 [1].
- ikkaa: level 1 if S_21 = 1; otherwise 0
   inputs: ikka (activates)
   IKKa activates IKKaa [1].
- p65: level 1 if S_102 = 1 and not (S_36 = 1); otherwise 0
   inputs: socs1 (inhibits), dum_ikkab_nemo_akt_or_ck2_p65 (activates)
   dum_ikkab_nemo_akt_or_ck2_p65 activates p65, while SOCS1 inactivates p65 and is dominant over dum_ikkab_nemo_akt_or_ck2_p65 [1].
- tdum_il1r2_il1rc: level 1 if S_97 = 1; otherwise 0
   inputs: il1r2 (activates)
   il1r2 activates tdum_il1r2_il1rc [1].
- msk1: level 1 if S_59 = 1 or S_111 = 1; otherwise 0
   inputs: erk12 (activates), nuc_p38 (activates)
   MSK1 can be activated by nuc_p38 or ERK12 [1].
- dum_ikkab_or_ikkbb_nemo_ikkb_a: level 1 if S_90 = 1 or S_16 = 1; otherwise 0
   inputs: ikkab_nemo (activates), ikkbb_nemo (activates)
   Ikkab_nemo or ikkabb_nemo can each independently activate dum_ikkab_or_ikkbb_nemp_ikkb_a [1].
- hnf4a: level 1 if S_111 = 1 and S_8 = 1; otherwise 0
   inputs: ros (activates), nuc_p38 (activates)
   Nuc_p38 and ROS are both required for activation of hnf4a [1].
- hsp27_ps: level 1 if S_95 = 1; otherwise 0
   inputs: mk2 (activates)
   MK2 activates hsp27_ps [1].
- ikka_a: level 1 if S_77 = 1 and S_113 = 1; otherwise 0
   inputs: mekk3 (activates), ikkaa_nemo (activates)
   Ikkaa_nemo and Mekk3 cooperatively activate ikka_a [1].
- pro_hgf: level 1 if S_11 = 1 or S_55 = 1; otherwise 0
   inputs: cebpd (activates), cebpb (activates)
   CEBPB or CEBPd can each activate pro_hgf [1].
- tdum_hsp27_ps_traf6_ub: level 1 if S_40 = 1; otherwise 0
   inputs: hsp27_ps (activates)
   hsp27_ps activates tdum_hsp27_ps_traf6_ub [1].
- tdum_irak1c_irak12: level 1 if S_60 = 1; otherwise 0
   inputs: irak1c (activates)
   irak1c activates tdum_irak1c_irak12 [1].
- il6: level 1 if S_103 = 1 and S_11 = 1 and S_86 = 1 and S_93 = 1 and not (S_71 = 1 or S_12 = 1); otherwise 0
   inputs: ksrp (inhibits), ttp (inhibits), ap1 (activates), cebpb (activates), gsk3 (activates), nfkb (activates)
   NFKB, AP1, CEBPB, and GSK3 are all required to activate IL-6. KSRP and TTP are both inhibitors of IL-6 and are dominant over the positive regulators [1].
- saa: level 1 if S_2 = 1 and S_93 = 1; otherwise 0
   inputs: dum_cebp_saa (activates), nfkb (activates)
   SAA is activated by dum_cebp_saa and NFKB [1].
- irak4: level 1 if S_74 = 1 and not (S_98 = 1); otherwise 0
   inputs: smyd88 (inhibits), myd88 (activates)
   Irak4 is activated by myd88 and inactivated by smyd88. The inhibition of smyd88 is dominant over the activaiton by myd88 [1].
- tpl2: level 1 if S_84 = 1 and S_91 = 1 and not (S_75 = 1 or S_62 = 1); otherwise 0
   inputs: p105 (inhibits), tpl2_degr (inhibits), abin2 (activates), src (activates)
   TPL2 is activated by abin2 and src. p105 and tpl2_degr are negative regulators of tpl2 and are dominant over the positive regulators [1].
- tollip: level 1 if S_23 = 1; otherwise 0
   inputs: il1rc (activates)
   il1rc activates tollip [1].
- dum_sap1_or_elk_cfos: level 1 if S_9 = 1 or S_109 = 1; otherwise 0
   inputs: elk1 (activates), sap1 (activates)
   Elk1 and sap1 can each activate dum_sap1_or_elk_cfos [1].
- mek4: level 1 if S_77 = 1 or S_57 = 1; otherwise 0
   inputs: tak1_tab (activates), mekk3 (activates)
   Mek4 can be activated by MEKK3 or Tak1_tab [1].
- dum_irak1_or_2_traf6_ub: level 1 if S_10 = 1 or S_1 = 1; otherwise 0
   inputs: irak2 (activates), irak1 (activates)
   Irak1 and Irak2 can each activate dum_irak1_or_2_traf6_ub [1].
- cebpd: level 1 if S_93 = 1 and S_112 = 1 and S_15 = 1; otherwise 0
   inputs: jnk (activates), ck2 (activates), nfkb (activates)
   Expression of CEBPd requires the presence of CK2, JNK and NFKB [1].
- mek6: level 1 if S_57 = 1 or S_77 = 1; otherwise 0
   inputs: tak1_tab (activates), mekk3 (activates)
   Mek6 can be activated by mekk3 or Tak1_tab [1].
- tak1_tab: level 1 if S_58 = 1 and S_80 = 1 and S_77 = 1 and not (S_20 = 1); otherwise 0
   inputs: traf6_ub (activates), trika1 (activates), cyt_p38 (inhibits), mekk3 (activates)
   Tak1_tab is activated by the presence of traf6_ub, mekk3, and trika1. Tak1_tab is inactivated by cyt_p38. The activity from cyt_p38 is dominate over that of the activators [1].
- traf6_ub: level 1 if S_54 = 1 and S_80 = 1 and not (S_65 = 1 or S_40 = 1 or S_47 = 1); otherwise 0
   inputs: dum_irak1_or_2_traf6_ub (activates), socs3 (inhibits), trika1 (activates), a20 (inhibits), hsp27_ps (inhibits)
   Traf6_ub is activated by the joint activity of trika1 and dum_irak1_or_2_traf6_ub. A20, hsp27_ps, and socs3 are all negative regulators and are each dominant over the positive regulators [1].
- erk12: level 1 if S_32 = 1 and not (S_117 = 1); otherwise 0
   inputs: mek1 (activates), mkp1 (inhibits)
   Erk12 is activated by mek1, and deactivated by mkp1 [1].
- irak1c: level 1 if S_74 = 1 and S_51 = 1; otherwise 0
   inputs: myd88 (activates), tollip (activates)
   MyD88 and tollip are both required for activation of irak1c [1].
- irs1_ps: level 1 if S_59 = 1 or S_115 = 1 or S_112 = 1; otherwise 0
   inputs: jnk (activates), erk12 (activates), ikkb_a (activates)
   Irs1_ps can be activated by erk12, ikkb_a or jnk [1].
- p105: level 1 if not (S_13 = 1); otherwise 0
   inputs: p105_degr (inhibits)
   p105 is negatively regulated by p105_degr [1].
- tdum_il1ra_ilr12: level 1 if S_87 = 1; otherwise 0
   inputs: il1ra (activates)
   il1ra activates tdum_il1ra_il12 [1].
- dum_cebp_pro_il1b: level 1 if S_55 = 1 or S_11 = 1; otherwise 0
   inputs: cebpd (activates), cebpb (activates)
   Cebpb and Cepbd can each activate dum_cebp_pro_il1b [1].
- a20: level 1 if S_84 = 1; otherwise 0
   inputs: abin2 (activates)
   Abin2 activates A20 [1].
- cox2: level 1 if S_96 = 1 or S_93 = 1 or S_81 = 1 or S_103 = 1; otherwise 0
   inputs: cjun (activates), ap1 (activates), dum_cebp_cox2 (activates), nfkb (activates)
   Cox2 can be activated by AP1, cJun, dum_cebp_cox2 or NFKB [1].
- dum_mek3_or_4_or_6_nuc_p38: level 1 if S_53 = 1 or S_116 = 1 or S_56 = 1; otherwise 0
   inputs: mek4 (activates), mek3 (activates), mek6 (activates)
   Mek3, mek4 and mek6 can each activate dum_mek3_or_4_or_6_nuc_p38 [1].
- tdum_a20_traf6_ub: level 1 if S_65 = 1; otherwise 0
   inputs: a20 (activates)
   a20 activates tdum_a20_traf6_ub [1].
- ccl2: level 1 if S_103 = 1 and S_96 = 1 and S_86 = 1 and S_93 = 1; otherwise 0
   inputs: cjun (activates), ap1 (activates), gsk3 (activates), nfkb (activates)
   Ap1, cJUN, GSK3 and NFKB are all required for ccl2 activation [1].
- nalp_infl: level 1 if not (S_59 = 1); otherwise 0
   inputs: erk12 (inhibits)
   ERK1/2 is an inhibitor of nalp_infl [1].
- ksrp: level 1 if not (S_20 = 1); otherwise 0
   inputs: cyt_p38 (inhibits)
   Ksrp is deactivated by cyt_p38 [1].
- dum_cebp_il1ra: level 1 if S_11 = 1 or S_55 = 1; otherwise 0
   inputs: cebpd (activates), cebpb (activates)
   Cebpb and Cepbd can each activate dum_cebp_il1ra [1].
- ikba_diss: level 1 if S_41 = 1; otherwise 0
   inputs: ikka_a (activates)
   IKKa activates ikba_diss [1].
- myd88: level 1 if S_23 = 1; otherwise 0
   inputs: il1rc (activates)
   Il1rc activates myd88 [1].
- tpl2_degr: level 1 if S_50 = 1; otherwise 0
   inputs: tpl2 (activates)
   Tpl2 activates tpl2_degr [1].
- pro_il1b: level 1 if S_64 = 1 and S_15 = 1 and S_96 = 1 and S_93 = 1; otherwise 0
   inputs: ck2 (activates), cjun (activates), dum_cebp_pro_il1b (activates), nfkb (activates)
   cJUN, CK2, dum_cebp_pro_il1b, and NFKB are all required to activate pro_il1b [1].
- mekk3: level 1 if S_31 = 1 or S_58 = 1; otherwise 0
   inputs: traf6 (activates), traf6_ub (activates)
   Traf6 and traf6_ub  can each independently activate mekk3 [1].
- dum_tak1_tab_or_mekk3_ikkb_a: level 1 if S_57 = 1 and S_94 = 1 or S_77 = 1; otherwise 0
   inputs: irak1_ub (activates), tak1_tab (activates), mekk3 (activates)
   Dum_tak1_tab_or_mekk3_ikkb_a can be activated by the joint activity of tak1_tab and irak1_ub, or by mekk3 [1].
- pi3k: level 1 if S_74 = 1 or S_23 = 1; otherwise 0
   inputs: il1rc (activates), myd88 (activates)
   Il1rc or myd88 activates PI3K [1].
- dum_cebp_cox2: level 1 if S_11 = 1 or S_55 = 1; otherwise 0
   inputs: cebpd (activates), cebpb (activates)
   Cebpb and Cepbd can each activate dum_cebp_cox2 [1].
- pellino: level 1 if S_1 = 1 or S_49 = 1; otherwise 0
   inputs: irak4 (activates), irak1 (activates)
   IRAK1 or IRAK4 can each activate pellino [1].
- upa: level 1 if S_103 = 1 and S_14 = 1; otherwise 0
   inputs: ap1 (activates), atf2 (activates)
   Ap1 and ATF2 are both required to activate uPA [1].
- gsk3: level 1 if not (S_114 = 1); otherwise 0
   inputs: akt (inhibits)
   Gsk3 is inactivated by akt [1].
- il1ra: level 1 if S_72 = 1 and S_93 = 1 or S_108 = 1; otherwise 0
   inputs: dum_cebp_il1ra (activates), sil1r12 (activates), nfkb (activates)
   Il1ra can be activated by the joint activity of nfkb and dum_cebp_il1ra or by sil1r12 [1].
- tdum_cyt_p38_tak1_tab: level 1 if S_20 = 1; otherwise 0
   inputs: cyt_p38 (activates)
   cyt_p38 is activated by tdum_cyt_p38_tak1_tab [1].
- tdum_mkp1_p38_jnk_erk12: level 1 if S_117 = 1; otherwise 0
   inputs: mkp1 (activates)
   MKP1 activates tdum_mkp1_p38_jnk_erk12 [1].
- ikkab_nemo: level 1 if S_21 = 1 and S_99 = 1 and S_19 = 1; otherwise 0
   inputs: ikkb (activates), nemo (activates), ikka (activates)
   Ikkab_nemo is activated by the presence of ikka, ikkb and nemo [1].
- il1b_new: level 1 if S_76 = 1 and S_70 = 1; otherwise 0
   inputs: nalp_infl (activates), pro_il1b (activates)
   Il1b_new is activated by nalp_infl and pro_il1b [1].
- nfkb: level 1 if S_30 = 1 and S_34 = 1 and not (S_105 = 1); otherwise 0
   inputs: p50 (activates), p65 (activates), ikba (inhibits)
   p50 and p65 are both required to activate NF-KB. IkBa is an inhibitor of NF-KB and is dominant over the activators [1].
- irak1_ub: level 1 if S_83 = 1 and S_80 = 1; otherwise 0
   inputs: pellino (activates), trika1 (activates)
   Trika1 and pellino are both required for irak1_ub [1].
- mk2: level 1 if S_111 = 1; otherwise 0
   inputs: nuc_p38 (activates)
   Mk2 is activated by nuc_p38 [1].
- cjun: level 1 if S_112 = 1 or S_27 = 1; otherwise 0
   inputs: jnk (activates), cjun_gene (activates)
   cJun_gene and JNK can each activate cJun [1].
- il1r2: level 1 if S_3 = 1 and not (S_87 = 1); otherwise 0
   inputs: il1ra (inhibits), dum_il1_r2 (activates)
   Dum_il_r1 is an activator of il1r, while il1ra is an inhibitor of il1r1 and is dominant over the activator [1].
- il1r1: level 1 if S_118 = 1 and not (S_87 = 1); otherwise 0
   inputs: dum_il1_r1 (activates), il1ra (inhibits)
   Dum_il_r1 is an activator of il1r, while il1ra is an inhibitor of il1r1 and is dominant over the activator [1].
- il1a: level 1 if S_108 = 1; otherwise 0
   inputs: sil1r12 (activates)
   sil1r12 activates il1ra [1].
- dum_ikkab_nemo_akt_or_ck2_p65: level 1 if S_90 = 1 and S_114 = 1 or S_15 = 1; otherwise 0
   inputs: ikkab_nemo (activates), ck2 (activates), akt (activates)
   IL-1 mediates the regulatory S536- phosphorylation within the C-terminal transactivation domain 1 (TAD1) of p65 IKK?-dependently (and via additional kinases, which may act redundantly), increasing its transcriptional activity (as shown in in HeLa
- ap1: level 1 if S_14 = 1 or S_96 = 1 or S_22 = 1; otherwise 0
   inputs: cjun (activates), cfos (activates), atf2 (activates)
   Ap-1 can be activated by atf2, cfos or cjun [1].
- hgf: level 1 if S_42 = 1 and S_85 = 1; otherwise 0
   inputs: pro_hgf (activates), upa (activates)
   HGF and uPA are both required for HGF activation [1].
- ikba: level 1 if S_93 = 1 or not (S_73 = 1 or S_106 = 1 or S_93 = 1); otherwise 0
   inputs: ikba_diss (activates), ikba_degr (inhibits), nfkb (activates)
   IKBA is activated by NFKB. IKBA can be deactivated by the presence of IKBA dissolution and IKBA degradation. The joint activity of the negative regulators is dominant over the activator  [1].
- ikba_degr: level 1 if S_115 = 1 or S_33 = 1 and S_25 = 1 or S_15 = 1; otherwise 0
   inputs: ck2 (activates), ikkb_a (activates), ikkaa (activates), nik (activates)
   IKBa can be activated by CK2 or IKBa independently, or by the activity of both IKKAa and nik [1].
- mek7: level 1 if S_57 = 1 or S_77 = 1; otherwise 0
   inputs: tak1_tab (activates), mekk3 (activates)
   Mek7 can be activated by mekk3 or tak1_tab [1].
- elk1: level 1 if S_59 = 1 or S_112 = 1 or S_111 = 1; otherwise 0
   inputs: jnk (activates), erk12 (activates), nuc_p38 (activates)
   Elk1 can be activated by erk12, jnk or nuc_p38 [1].
- nuc_p38: level 1 if S_67 = 1 and not (S_117 = 1); otherwise 0
   inputs: dum_mek3_or_4_or_6_nuc_p38 (activates), mkp1 (inhibits)
   Dum_mek3_or_4_or_6_nuc_p38 activates nuc_p38, while MKP1 deactivates nuc_p38 and is dominant over Dum_mek3_or_4_or_6_nuc_p38 [1].
- jnk: level 1 if S_24 = 1 and not (S_117 = 1); otherwise 0
   inputs: dum_mek4_or_7_jnk (activates), mkp1 (inhibits)
   JNK is activated by dum_mek4_or_7_jnk. Mkp1 deactivates JNK and is dominant over dum_mek4_or_7_jnk [1].
- ikkaa_nemo: level 1 if S_21 = 1 and S_19 = 1; otherwise 0
   inputs: nemo (activates), ikka (activates)
   IKKa and NEMO are both required to activate ikkaa_nemo [1].
- akt: level 1 if S_26 = 1 and S_110 = 1 and S_29 = 1; otherwise 0
   inputs: pdk1 (activates), pip3 (activates), mtorc2 (activates)
   Pip3, PDK1, and mTOR2 are all required for activation of akt [1].
- ikkb_a: level 1 if S_78 = 1 and S_38 = 1; otherwise 0
   inputs: dum_ikkab_or_ikkbb_nemo_ikkb_a (activates), dum_tak1_tab_or_mekk3_ikkb_a (activates)
   Dum_ikkab_or_ikkbb_nemo_ikkb_a and dum_tak1_tab_or_mekk3_ikkb_a are both required for activation of ikkb_a [1].
- mek3: level 1 if S_57 = 1 or S_77 = 1; otherwise 0
   inputs: tak1_tab (activates), mekk3 (activates)
   MEKK3 or Tak1_tab can each activate mek3 [1].
- mkp1: level 1 if S_103 = 1; otherwise 0
   inputs: ap1 (activates)
   Mkp1 is activated by ap1 [1].
- dum_il1_r1: level 1 if S_101 = 1 or S_7 = 1; otherwise 0
   inputs: il1b (activates), il1a (activates)
   Il1a and Il1b can each activate dum_il1_r1 [1].